Organism: Rhizorhabdus wittichii (strain DSM 6014 / CCUG 31198 / JCM 15750 / NBRC 105917 / EY 4224 / RW1) (Sphingomonas wittichii)

Sub-pathway: heme A from heme O
Step 1 of 1: Heme A synthase, gene ctaA (Swit_4596), UniProt A5VF68, EC 1.17.99.9
  Fe(II)-heme o + 2 A + H2O => Fe(II)-heme a + 2 AH2 [RHEA:63388]
  Cofactors: heme b
  Location: Cell membrane; Multi-pass membrane protein
  Function: Catalyzes the conversion of heme O to heme A by two successive hydroxylations of the methyl group at C8. The first hydroxylation forms heme I, the second hydroxylation results in an unstable dihydroxymethyl group, which spontaneously dehydrates, resulting in the formyl group of heme A.
  Evidence for the pathway: by sequence model

Pathway: heme A biosynthesis (porphyrin-containing compound metabolism) in Rhizorhabdus wittichii (strain DSM 6014 / CCUG 31198 / JCM 15750 / NBRC 105917 / EY 4224 / RW1) (Sphingomonas wittichii).
